An enzyme class
Reactions measured:
- L-Glutamine + D-Fructose 6-phosphate <-> L-Glutamate + D-Glucosamine 6-phosphate

EC 2.6.1.16, glutamine---fructose-6-phosphate transaminase (isomerizing) (SABIO-RK enzyme)
Other names: L-glutamine:D-fructose-6-phosphate isomerase (deaminating); hexosephosphate aminotransferase; glucosamine-6-phosphate isomerase (glutamine-forming); glutamine-fructose-6-phosphate transaminase (isomerizing); D-fructose-6-phosphate amidotransferase; glucosaminephosphate isomerase; glucosamine 6-phosphate synthase; GlcN6P synthase
Class: Transferases > Transferring nitrogenous groups > Transaminases (aminotransferases)